Organism: Saccharomyces cerevisiae S288C
Source: Saccharomyces Genome Database

Repressed targets (4):
- HHF1 (YBR009C), histone H4
- HSP12 (YFL014W), lipid-binding protein HSP12: chromatin immunoprecipitation-qPCR, cellular response to salt stress; Northern assay, cellular response to salt stress
- ALD3 (YMR169C), aldehyde dehydrogenase (NAD(+)) ALD3: chromatin immunoprecipitation-qPCR, cellular response to salt stress; Northern assay, cellular response to salt stress
- HHF2 (YNL030W), histone H4

Regulator: CLA4
Regulator gene: YNL298W, serine/threonine protein kinase CLA4
